Threonine and Lysine Metabolism in Escherichia coli O139:H28 str. E24377A
Subsystem of iEcE24377_1341, a genome-scale metabolic model of Escherichia coli O139:H28 str. E24377A. It holds 19 reactions and 20 genes.

reaction | equation | compartment | EC | gene rule | PMID
Aspartate kinase | L-Aspartate + ATP <=> 4-Phospho-L-aspartate + ADP | cytosol | 2.7.2.4 | thrA [EcE24377A_0001] or metL [EcE24377A_4480] or lysC [EcE24377A_4572] | -
Aspartate-semialdehyde dehydrogenase | L-Aspartate 4-semialdehyde + Nicotinamide adenine dinucleotide phosphate + Phosphate <=> 4-Phospho-L-aspartate + H+ + Nicotinamide adenine dinucleotide phosphate - reduced | cytosol | 1.2.1.11 | asd [EcE24377A_3912] | -
L-allo-threonine dehydrogenase | L-Allo-threonine + Nicotinamide adenine dinucleotide phosphate <=> L-2-Amino-3-oxobutanoate + H+ + Nicotinamide adenine dinucleotide phosphate - reduced | cytosol | 1.1.1.381 | EcE24377A_1748 | -
L-2-amino-3-oxobutanoate decarboxylation (spontaneous) | L-2-Amino-3-oxobutanoate + H+ => Aminoacetone + CO2 | cytosol | 1.1.1.381 | none (spontaneous) | -
Aminopropanol dehydrogenase reversible | Aminoacetone + H+ + Nicotinamide adenine dinucleotide - reduced <=> 1-Aminopropan-2-ol + Nicotinamide adenine dinucleotide | cytosol | 2.3.1.37, 1.1.1.75 | gldA [EcE24377A_4485] | -
Homoserine kinase | ATP + L-Homoserine => ADP + H+ + O-Phospho-L-homoserine | cytosol | 2.7.1.39 | thrB [EcE24377A_0002] | -
Threonine synthase | H2O + O-Phospho-L-homoserine => Phosphate + L-Threonine | cytosol | 4.2.3.1 | thrC [EcE24377A_0003] | -
Threonine aldolase | L-Threonine => Acetaldehyde + Glycine | cytosol | 4.1.2.5, 4.1.2.48 | glyA [EcE24377A_2836] or ltaE [EcE24377A_0943] | -
Homoserine dehydrogenase (NADPH) | L-Homoserine + Nicotinamide adenine dinucleotide phosphate <=> L-Aspartate 4-semialdehyde + H+ + Nicotinamide adenine dinucleotide phosphate - reduced | cytosol | 1.1.1.3 | metL [EcE24377A_4480] or thrA [EcE24377A_0001] | -
Dihydrodipicolinate synthase | L-Aspartate 4-semialdehyde + Pyruvate => 2,3-Dihydrodipicolinate + 2 H2O + H+ | cytosol | - | dapA [EcE24377A_2760] | -
Dihydrodipicolinate reductase (NADPH) | 2,3-Dihydrodipicolinate + H+ + Nicotinamide adenine dinucleotide phosphate - reduced => Nicotinamide adenine dinucleotide phosphate + 2,3,4,5-Tetrahydrodipicolinate | cytosol | 1.3.1.26 | dapB [EcE24377A_0031] | -
Tetrahydrodipicolinate succinylase | H2O + Succinyl-CoA + 2,3,4,5-Tetrahydrodipicolinate => Coenzyme A + N-Succinyl-2-L-amino-6-oxoheptanedioate | cytosol | 2.3.1.117 | dapD [EcE24377A_0169] | -
Succinyldiaminopimelate transaminase | 2-Oxoglutarate + N-Succinyl-LL-2,6-diaminoheptanedioate <=> L-Glutamate + N-Succinyl-2-L-amino-6-oxoheptanedioate | cytosol | 2.6.1.17 | argD [EcE24377A_3829] | -
Phospho-L-threonine phosphatase (periplasmic) | H2O + L-Threonine O-3-phosphate => Phosphate + L-Threonine | periplasm | 3.1.3 | aphA [EcE24377A_4607] | -
Succinyl-diaminopimelate desuccinylase | H2O + N-Succinyl-LL-2,6-diaminoheptanedioate => LL-2,6-Diaminoheptanedioate + Succinate | cytosol | 3.5.1.18 | dapE [EcE24377A_2751] | -
Diaminopimelate epimerase | LL-2,6-Diaminoheptanedioate <=> Meso-2,6-Diaminoheptanedioate | cytosol | 5.1.1.7 | dapF [EcE24377A_4328] | -
Diaminopimelate decarboxylase | Meso-2,6-Diaminoheptanedioate + H+ => CO2 + L-Lysine | cytosol | 4.1.1.20 | lysA [EcE24377A_3158] | -
Lysine decarboxylase | H+ + L-Lysine => 1,5-Diaminopentane + CO2 | cytosol | 4.1.1.18 | ldcC [EcE24377A_0190] or EcE24377A_4686 | -
L-allo-Threonine Aldolase | L-Allo-threonine => Acetaldehyde + Glycine | cytosol | - | glyA [EcE24377A_2836] or ltaE [EcE24377A_0943] | -

Genes: gldA, thrA, metL, lysC, EcE24377A_1748, asd, lysA, dapF, dapB, dapA, thrB, ldcC, EcE24377A_4686, aphA, dapE, argD, dapD, glyA, ltaE, thrC